TRBP containing complex (DICER, RPL7A, EIF6, MOV10 and subunits of the 60S ribosomal particle)

Organism: Homo sapiens

Subunits
Probable ribosome biogenesis protein RLP24 (RSL24D1, UniProt Q9UHA3). Involved in the biogenesis of the 60S ribosomal subunit. Ensures the docking of GTPBP4/NOG1 to pre-60S particles (By similarity).
Endoribonuclease Dicer (DICER1, UniProt Q9UPY3), EC 3.1.26.3. Double-stranded RNA (dsRNA) endoribonuclease playing a central role in short dsRNA-mediated post-transcriptional gene silencing. Cleaves naturally occurring long dsRNAs and short hairpin pre-microRNAs (miRNA) into fragments of twenty-one to twenty-three nucleotides with 3' overhang of two nucleotides, producing respectively short interfering RNAs (siRNA) and mature microRNAs. SiRNAs and miRNAs serve as guide to direct the RNA-induced silencing complex (RISC) to complementary RNAs to degrade them or prevent their translation. Gene silencing mediated by siRNAs, also called RNA interference, controls the elimination of transcripts from mobile and repetitive DNA elements of the genome but also the degradation of exogenous RNA of viral origin for instance. The miRNA pathway on the other side is a mean to specifically regulate the expression of target genes.
Eukaryotic translation initiation factor 6 (EIF6, UniProt P56537). Binds to the 60S ribosomal subunit and prevents its association with the 40S ribosomal subunit to form the 80S initiation complex in the cytoplasm. May behave as a stimulatory translation initiation factor downstream insulin/growth factors. Is also involved in ribosome biogenesis. Associates with pre-60S subunits in the nucleus and is involved in its nuclear export. Cytoplasmic release of TIF6 from 60S subunits and nuclear relocalization is promoted by a RACK1 (GNB2L1)-dependent protein kinase C activity.
Putative helicase MOV-10 (MOV10, UniProt Q9HCE1), EC 3.6.4.13. Probable RNA helicase. Required for RNA-mediated gene silencing by the RNA-induced silencing complex (RISC). Required for both miRNA-mediated translational repression and miRNA-mediated cleavage of complementary mRNAs by RISC. Also required for RNA-directed transcription and replication of the human hepatitis delta virus (HDV). Interacts with small capped HDV RNAs derived from genomic hairpin structures that mark the initiation sites of RNA-dependent HDV RNA transcription.
60S ribosomal protein L10a (RPL10A, UniProt P62906)
60S ribosomal protein L11 (RPL11, UniProt P62913). Binds to 5S ribosomal RNA (By similarity). Required for rRNA maturation and formation of the 60S ribosomal subunits. Promotes nucleolar location of PML (By similarity).
60S ribosomal protein L12 (RPL12, UniProt P30050). Binds directly to 26S ribosomal RNA.
60S ribosomal protein L13 (RPL13, UniProt P26373)
60S ribosomal protein L14 (RPL14, UniProt P50914)
60S ribosomal protein L15 (RPL15, UniProt P61313)
60S ribosomal protein L18a (RPL18A, UniProt Q02543)
60S ribosomal protein L19 (RPL19, UniProt P84098)
60S ribosomal protein L21 (RPL21, UniProt P46778)
60S ribosomal protein L27 (RPL27, UniProt P61353)
60S ribosomal protein L28 (RPL28, UniProt P46779)
60S ribosomal protein L30 (RPL30, UniProt P62888)
60S ribosomal protein L32 (RPL32, UniProt P62910)
60S ribosomal protein L34 (RPL34, UniProt P49207)
60S ribosomal protein L35a (RPL35A, UniProt P18077). Required for the proliferation and viability of hematopoietic cells. Plays a role in 60S ribosomal subunit formation. The protein was found to bind to both initiator and elongator tRNAs and consequently was assigned to the P site or P and A site.
60S ribosomal protein L36 (RPL36, UniProt Q9Y3U8)
60S ribosomal protein L37a (RPL37A, UniProt P61513)
60S ribosomal protein L7 (RPL7, UniProt P18124). Binds to G-rich structures in 28S rRNA and in mRNAs. Plays a regulatory role in the translation apparatus; inhibits cell-free translation of mRNAs.
60S ribosomal protein L7a (RPL7A, UniProt P62424)
60S acidic ribosomal protein P1 (RPLP1, UniProt P05386). Plays an important role in the elongation step of protein synthesis.
60S acidic ribosomal protein P2 (RPLP2, UniProt P05387). Plays an important role in the elongation step of protein synthesis.